Mannitol metabolic pathway in V
Changes in Mannitol Content, Regulation of Genes Involved in Mannitol Metabolism, and the Protective Effect of Mannitol on Volvariella volvacea at Low Temperature. Xu Zhao, et al. Biomed Res Int. 2019;2019:1493721. PMC6610757, F1

Mannitol metabolic pathway in V. volvacea.
